Pathway figure: Molecular mechanism of miR-129-5p regulation of ZIC2 expression and the Wnt/Beta-catenin signaling pathway in PCa
Paper: Inactivation of the Wnt/β-catenin signaling pathway underlies inhibitory role of microRNA-129-5p in epithelial–mesenchymal transition and angiogenesis of prostate cancer by targeting ZIC2. Zhenming Jiang, et al. Cancer Cell Int. 2019;19:271. PMC6805653, F10
Candidate Homo sapiens genes, from OCR of the figure and alias matching: ZIC2, CDH1, CTNNB1, CDH2

Caption: The molecular mechanism of miR-129-5p regulation of ZIC2 expression and the Wnt/β-catenin signaling pathway in PCa. In PCa, the expression of miR-129-5p was significantly decreased, while the expression of ZIC2 was significantly increased. miR-129-5p targeted ZIC2 and inhibited the expression of ZIC2. The up-regulated miR-129-5p could suppresses the expression of ZIC2, leading to reduced expression of Wnt, β-catenin, N-cadherin and vimentin with increase in E-cadherin expression. Eventually, up-regulated miR-129-5p significantly inhibited cell proliferation, migration, invasion and EMT while promoting PCa cell apoptosis
